Regulon: serC regulon
Organism: Caulobacter crescentus CB15
Source: RegPrecise 3
Regulator type: RNA regulatory element
Size: 2 genes in 1 operons
Method: comparative genomics reconstruction; positions are relative to the first gene's start codon
Biological process: Serine biosynthesis
Regulator family: RF00517
Regulog: serC - Caulobacterales

Regulated operons:
- serC-serA. Element: CCGGCGGGCCACGCC... at -60 (score 52.5). Genes: serC (CC3216): Phosphoserine aminotransferase (EC 2.6.1.52); serA (CC3215): D-3-phosphoglycerate dehydrogenase (EC 1.1.1.95).
